MNXR117205: reaction in the MetaNetX namespace

Reaction: cycloartenol + a demethylated methyl acceptor = 31-norcycloartenol + an alkane
Not balanced or not checked.
Compounds:
- cycloartenol (MNXM1364405; chebi:17030), C30H50O, charge 0, SMILES CC(C)=CCC[C@@H](C)[C@H]1CC[C@@]2(C)[C@@H]3CC[C@H]4C(C)(C)[C@@H](O)CC[C@@]45C[C@@]35CC[C@]12C
- a demethylated methyl acceptor (MNXM96057; metacycM:Demethylated-methyl-acceptors), H4*, charge 0, SMILES [H][*]([H])([H])[H]
- 31-norcycloartenol (MNXM1370922; metacycM:CPD-12850), C29H48O, charge 0, SMILES CC(C)=CCC[C@@H](C)[C@H]1CC[C@@]2(C)[C@@H]3CC[C@H]4[C@H](C)[C@@H](O)CC[C@@]45C[C@@]35CC[C@]12C
- an alkane (MNXM730253; chebi:18310), CH3*, charge 0, SMILES [*]C
EC numbers: 2.1.1

The same reaction in each source database:
- MetaCyc RXN-11875: 31-norcycloartenol + a methylated methyl acceptor => cycloartenol + a demethylated methyl acceptor
